SOCS, SPRED, and NR4a: Negative regulators of cytokine signaling and transcription in immune tolerance
SOCS, SPRED, and NR4a: Negative regulators of cytokine signaling and transcription in immune tolerance. Akihiko YOSHIMURA, et al. Proc Jpn Acad Ser B Phys Biol Sci. 2021 Jun 11;97(6):277-291. PMC8403526, F2

Signal transduction pathways of cytokine receptors (A) and the JAK-STAT pathway (B). (A) JAKs non-covalently associate with cytokine receptors, and are activated by cytokine binding to the receptors. The major downstream pathways of JAKs are STATs and Ras-ERK. Activated STATs are translocated to the nucleus from the cytoplasm and work as transcription factors. The Ras-ERK pathway activated various transcription factors, including AP-1. (B) There are four types of JAKs and six types of STATs, and their combination depends on the cytokine receptors.

Automatic matches of the figure's words to Homo sapiens gene names (unchecked): IFNG, IL2, EPO
Automatic matches of the figure's words to Mus musculus gene names (unchecked): ras, Ifna, Ifng, Il2, Gh, Epo, Tyk2, Jak1, Jak2, Stat3, Jak3, Stat2, Stat1, Stat4, Stat6
